Relations of Homo sapiens MPZL2 in Comparative Toxicogenomics Database, through Pathway Commons
Pathway Commons computed the links between genes from records about chemicals. Many just mean that two genes share a chemical or a treatment in the cited papers.

MPZL2 has its expression controlled by NOG [PMID 27188386]; PPARG [PMID 16197558]; TGFB1 [PMID 30165855].
MPZL2 is affected by 17beta-estradiol [PMID 30165855]; 5-aza-2'-deoxycytidine [PMID 23300844]; Arsenic [PMID 32525701]; BKM120 [PMID 36139627]; CGP 52608 [PMID 28238834]; Copper [PMID 20971185]; N(alpha)-methyl-L-tryptophan [PMID 31054353]; Resveratrol [PMID 26667767]; aflatoxin B1 [PMID 27153756]; all-trans-retinoic acid [PMID 21934132]; benzo[a]pyrene [PMID 27901495]; bilirubin IXalpha [PMID 20196124]; bisphenol A [PMID 26063408, 29161229, 29718440, 30951980, 32156529]; butan-1-ol [PMID 29432896]; ciglitazone [PMID 16197558]; cisplatin [PMID 23300844]; cobalt dichloride [PMID 19320972]; copper(II) sulfate [PMID 19549813]; cyclosporin A [PMID 20106945, 27989131]; dorsomorphin [PMID 27188386]; ethanol [PMID 29432896]; isobutanol [PMID 29432896]; leflunomide [PMID 28988120]; lipopolysaccharide [PMID 26667767]; mercury dibromide [PMID 26272509, 27188386].
MPZL2 is affected by methylmercury chloride [PMID 28001369]; nickel atom [PMID 24768652, 25583101]; paclitaxel [PMID 19682730]; paracetamol [PMID 29067470, 33387578]; perfluorononanoic acid [PMID 32588087]; phenethyl isothiocyanate [PMID 26678675]; phenylmercury acetate [PMID 26272509, 27188386]; progesterone [PMID 17404688, 17556502, 19690047, 21540246]; silver molecular entity [PMID 29703973]; sodium arsenite [PMID 20371982]; sotorasib [PMID 36139627]; sulforaphane [PMID 31838189]; trametinib [PMID 36139627]; trichostatin A [PMID 24935251]; tris(2-butoxyethyl) phosphate [PMID 29024780]; valproic acid [PMID 23179753, 24383497, 24935251, 28001369, 29427782]; zoledronic acid [PMID 24714768].
MPZL2 is in a complex with RORA.